Complex: Kcna1-Kcna3 complex
Species: Rattus norvegicus
Database: CORUM
Description: Proteomic analysis of rat brain Kv1.1 channels by affinity purification and nano-LC mass spectrometry showed that the Kv1.1 protein is assembled into complexes with a variety of molecules. Kv1.3, one of these proteins, was purified with Kv1.1 from CNS plasma membranes and identified by nano-LC mass spectrometry.
Synonyms: Kv1.1-Kv1.3 complex
Functions: plasma membrane; potassium channel complex
Cell line: rat brain
Purification: mass spectrometry studies of complexes
Reference: PMID 16504945

Subunits (2):
- Kcna1 (potassium voltage-gated channel subfamily A member 1): Potassium voltage-gated channel subfamily A member 1
- Kcna3 (potassium voltage-gated channel subfamily A member 3): Potassium voltage-gated channel subfamily A member 3
